# Calmodulin-like protein 6 (CALML6, UniProt Q8TD86)

Organism: Homo sapiens

## Regulation
Calcium activates (+) Calmodulin-like protein 6
Calmodulin-like protein 6 activates (+) Ternary complex (LRRC7, CAMK2a, ACTN4)